NLRP14 (Homo sapiens): relations recorded in Comparative Toxicogenomics Database
This database curates links between chemicals and genes. Its gene-to-gene pairs are inferred by rule, often only because both genes are linked to the same chemical, so the cited papers may not show a direct effect.

NLRP14 has its expression controlled by PPARA [PMID 19710929].
NLRP14 is affected by CGP 52608 [PMID 28238834]; benzo[a]pyrene [PMID 27901495]; lead(0) [PMID 19921347]; pirinixic acid [PMID 19710929]; valproic acid [PMID 29154799].
NLRP14 is in a complex with RORA.